Transcription factor: ZNF189 (zinc finger protein 189)
Species: Homo sapiens
Database: HTRIdb
Content: experimentally verified transcription factor binding to human genes, grouped by technique and paper

Chromatin Immunoprecipitation, PMID 19340300 (1):
- CDKN2A (cyclin dependent kinase inhibitor 2A)
